Automatic matches of the figure's words to Homo sapiens gene names (unchecked): NDUFAB1, LNPEP, POTED

Caption: Combined model of polyamine utilization pathways within prokaryotes based on published studies (; ; ; ; ). GGP, gamma-glutamylation pathway; AMTP, aminotransferase pathway; DOP, direct oxidation pathway; SPDP, spermine/spermidine dehydrogenase pathway; ACP, acetylation pathway. Dashed arrows represent not entirely investigated metabolic pathways. In gray, deduced steps of the polyamine degradation pathway in S. coelicolor.
Paper: Gamma-Glutamylpolyamine Synthetase GlnA3 Is Involved in the First Step of Polyamine Degradation Pathway in Streptomyces coelicolor M145. Sergii Krysenko, et al. Front Microbiol. 2017;8:726. PMC5403932, F1
Pathway figure: Combined model of polyamine utilization pathways within prokaryotes based on published studies (; ; ; ; )
